Pathway figure: Role of the citrate pathway in Behçet's syndrome (BS)
Paper: New Insights into Behçet's Syndrome Metabolic Reprogramming: Citrate Pathway Dysregulation. Anna Santarsiero, et al. Mediators Inflamm. 2018;2018:1419352. PMC6046129, F3
Automatic matches of the figure's words to Homo sapiens gene names (unchecked): ACLY, CIC

Caption: Role of the citrate pathway in Behçet's syndrome (BS). In BS cells, different triggers induce an increase of the SLC25A1 and ACLY transcription rate. The citrate carrier (CIC)—SLC25A1 encoded protein—exports citrate from mitochondria to the cytosol where it is cleaved by ACLY into oxaloacetate and acetyl-CoA. Both the metabolites support the production of the inflammatory mediators.
